Organism: Symbiobacterium thermophilum (strain DSM 24528 / JCM 14929 / IAM 14863 / T)

Member: Formate--tetrahydrofolate ligase, gene fhs (STH3189), UniProt Q67JH9, EC 6.3.4.3
  (6S)-5,6,7,8-tetrahydrofolate + formate + ATP = (6R)-10-formyltetrahydrofolate + ADP + phosphate [RHEA:20221]
  Evidence for the pathway: by sequence model
Member: Bifunctional protein FolD, gene folD (STH1847), UniProt Q67NB1, EC 1.5.1.5, 3.5.4.9
  (6R)-5,10-methylene-5,6,7,8-tetrahydrofolate + NADP(+) = (6R)-5,10-methenyltetrahydrofolate + NADPH [RHEA:22812]
  (6R)-5,10-methenyltetrahydrofolate + H2O = (6R)-10-formyltetrahydrofolate + H(+) [RHEA:23700]
  Evidence for the pathway: by sequence model
Member: Serine hydroxymethyltransferase, gene glyA (STH1917), UniProt Q67N41, EC 2.1.2.1
  (6R)-5,10-methylene-5,6,7,8-tetrahydrofolate + glycine + H2O = (6S)-5,6,7,8-tetrahydrofolate + L-serine [RHEA:15481]
  Cofactors: pyridoxal 5'-phosphate
  Location: Cytoplasm
  Function: Catalyzes the reversible interconversion of serine and glycine with tetrahydrofolate (THF) serving as the one-carbon carrier. This reaction serves as the major source of one-carbon groups required for the biosynthesis of purines, thymidylate, methionine, and other important biomolecules. Also exhibits THF-independent aldolase activity toward beta-hydroxyamino acids, producing glycine and aldehydes, via a retro-aldol mechanism.
  Evidence for the pathway: by sequence model

Pathway: tetrahydrofolate interconversion (one-carbon metabolism) in Symbiobacterium thermophilum (strain DSM 24528 / JCM 14929 / IAM 14863 / T).
